MNXR176048: 5-guanidino-3-methyl-2-oxo-pentanoate aminotransferase

Reaction: (3R)-3-methyl-L-arginine (MNXM14588) + a deaminated amine donor = an aminated amino group donor (MNXM4466) + (3R)-5-guanidino-3-methyl-2-oxopentanoate (MNXM5014)
Not balanced or not checked.
Compounds:
- (3R)-3-methyl-L-arginine (MNXM14588; chebi:229593), C7H17N4O2, charge 1, SMILES C[C@H](CCNC(N)=[NH2+])[C@H]([NH3+])C(=O)[O-]
- a deaminated amine donor (named as in the source reaction)
- an aminated amino group donor (MNXM4466; metacycM:Aminated-Amine-Donors), H6N*, charge 1, SMILES [H][*]([H])([H])[N+]([H])([H])[H]
- (3R)-5-guanidino-3-methyl-2-oxopentanoate (MNXM5014; chebi:229580), C7H13N3O3, charge 0, SMILES C[C@H](CCNC(N)=[NH2+])C(=O)C(=O)[O-]
EC numbers: 2.6.1.-

The same reaction in each source database:
- ModelSEED rxn21841 (5-guanidino-3-methyl-2-oxo-pentanoate aminotransferase; RXN-11457.c): 5-Guanidino-3-methyl-2-oxopentanoate + Aminated-Amine-Donors = 3-methylarginine + Deaminated-Amine-Donors
